MNXR205825: reaction in the MetaNetX namespace

Reaction: NADH (MNXM10) [side 1] + (2S)-2-isopropyl-3-oxosuccinate (MNXM1602) [side 2] = Isocholate (MNXM1560633) [side 2] + NAD(+) (MNXM8) [side 1]
Not balanced or not checked. Transport between compartments.
Compounds:
- NADH (MNXM10; chebi:57945), C21H27N7O14P2, charge -2, SMILES NC(=O)C1=CN([C@@H]2O[C@H](COP(=O)([O-])OP(=O)([O-])OC[C@H]3O[C@@H](N4C=NC5=C4N=CN=C5N)[C@H](O)[C@@H]3O)[C@@H](O)[C@H]2O)C=CC1
- (2S)-2-isopropyl-3-oxosuccinate (MNXM1602; chebi:17214), C7H8O5, charge -2, SMILES CC(C)[C@H](C(=O)[O-])C(=O)C(=O)[O-]
- Isocholate (MNXM1560633; vmhM:isochol), C24H40O4, charge 0, SMILES C[C@H](CCC(=O)O)[C@H]1CC[C@H]2C3[C@H](O)C[C@@H]4C[C@@H](O)CCC4(C)[C@H]3CCC12C
- NAD(+) (MNXM8; chebi:57540), C21H26N7O14P2, charge -1, SMILES NC(=O)C1=CC=C[N+]([C@@H]2O[C@H](COP(=O)([O-])OP(=O)([O-])OC[C@H]3O[C@@H](N4C=NC5=C4N=CN=C5N)[C@H](O)[C@@H]3O)[C@@H](O)[C@H]2O)=C1

The same reaction in each source database:
- VMH ICA3bHSDHe: Nicotinamide adenine dinucleotide [cytosol] + Isocholate [extracellular] => h [cytosol] + Nicotinamide adenine dinucleotide - reduced [cytosol] + 3-Dehydrocholate [extracellular]
- VMH ICA3bHSDHepp: Nicotinamide adenine dinucleotide [cytosol] + Isocholate [periplasm] => h [cytosol] + Nicotinamide adenine dinucleotide - reduced [cytosol] + 3-Dehydrocholate [periplasm]
